Antacids
organism not stated, Comparative Toxicogenomics Database, MeSH D000863

Effects on cell and tissue processes:
- Antacids results in decreased xenobiotic transport (PMID 16556082)
- [Antacids results in decreased xenobiotic transport] which results in decreased uptake of Quinolones (PMID 16556082)
